Pathway figure: Wnt/Beta-catenin signaling pathway in leukemia
Paper: Targeting the leukemic stem cell: the Holy Grail of leukemia therapy. N Misaghian, et al. Leukemia. ;23(1):25-42. PMC2627788, F5
Automatic matches of the figure's words to Homo sapiens gene names (unchecked): APC, GSK3B, CTNNB1, SALL4, LRP6, LRP5
Automatic matches of the figure's words to Mus musculus gene names (unchecked): Apc, Ctnnb1, Bc1, Sall4, Myc, Lrp6, Lrp5

Caption: Overview of Wnt/β-catenin signaling pathway in leukemia. The Wnt signaling pathway is a central pathway, which results in the transmission of growth-promoting signals that control the activity of β-catenin. Stabilization of β-catenin results in its translocation to the nucleus and promotion of gene transcription by TCF/LEF transcription complex. This can result in the transcription of genes such as Cyclin D, c-Myc, SALL-4, PPARδ and other genes. In the absence of Wnt binding of Frizzled, the multiprotein destruction complex (MDC) is activated and glycogen synthase kinase 3β (GSK-3β) phosphorylates β-catenin and it is targeted for proteasomal degradation. In the presence of Wnt binding, this complex is inactivated. Interactions with other signaling pathways such as PI3K/PTEN/Akt exist, which influence GSK-3β activity (inactivation). This pathway can be activated by Flt-3 and other receptors. Thus, there are interactions between the Wnt and PI3K/PTEN/Akt pathways. Wnt is also postulated to interact with the Notch and other signaling pathways. The Wnt pathway is frequently dysregulated in leukemia. This can occur by mutations at Flt-3, chromosomal translocations, methylation of the promoter regions inhibitory genes such as WIF-1 and many other mechanisms (e.g., mutations at either PI3K or PTEN, which result in the activation of Akt expression).
